MYL4: pathway-derived functional interactions
Reactome functional interaction network. Organism: Homo sapiens.

- MYL4 acts on [catalysis, same complex, shared input] ACTN2, ACTN3, DES, DMD, MYBPC1, MYBPC2, MYBPC3, NEB, TCAP, TMOD1, TNNC1, TNNC2, TNNI1, TNNI2, TNNI3, TNNT1, TNNT2, TNNT3, TPM1, TPM2, TPM3, TPM4, TTN, VIM.
- MYL4 acts on and is acted on by [catalysis, same complex, shared input] MYH3, MYH6, MYH8.
- MYL4 acts on and is acted on by [catalysis, shared input] MYL1, MYL2, MYL3.